Regulog: NanR (SiaQ) - Vibrionales
Species: Vibrionales
Database: RegPrecise 3
Biological process: Sialic acid utilization
Effector: N-acetylmannosamine-6-phosphate
Regulator family: RpiR
Regulator type: Transcription factor
Regulation mode: repressor
Genomes: Vibrio vulnificus CMCP6 (10 genes); Vibrio cholerae O1 biovar eltor str. N16961 (10 genes); Vibrio shilonii AK1 (5 genes)
Most common sites: GATGAAGATTATTTTCAAA, TTTGAAAATAATCTTCATC, TTTGAAAATAATCTCCACC, AGTGAAGATAATTTTTACT, GGTGGAGATTATTTTCAAA, TTTGAAAATAATCTTCACG

Regulated gene orthologs, most conserved first:
- siaP (TRAP-type transport system, periplasmic component, predicted N-acetylneuraminate-binding protein): 3 of 3 genomes (VV20733, VC1779, VSAK1_18299)
- siaS (TRAP-type transport system, small permease component, predicted N-acetylneuraminate transporter): 3 of 3 genomes (VV20732, VC1778, VSAK1_18304)
- siaT (TRAP-type transport system, large permease component, predicted N-acetylneuraminate transporter): 3 of 3 genomes (VV20731, VC1777, VSAK1_18309)
- nanA (N-acetylneuraminate lyase (EC 4.1.3.3)): 3 of 3 genomes (VV20730, VC1776, VSAK1_18314)
- nanR (Sialic acid utilization regulator, RpiR family): 3 of 3 genomes (VV20729, VC1775, VSAK1_18319)
- nanE (N-acetylmannosamine-6-phosphate 2-epimerase (EC 5.1.3.9)): 2 of 3 genomes (VV20734, VC1781)
- nanK (N-acetylmannosamine kinase (EC 2.7.1.60)): 2 of 3 genomes (VV20735, VC1782)
- nagA (N-acetylglucosamine-6-phosphate deacetylase (EC 3.5.1.25)): 2 of 3 genomes (VV20736, VC1783)
- nanM (Sialic acid-induced transmembrane protein YjhT(NanM), possible mutarotase): 2 of 3 genomes (VV20727, VC1774)
